Curated chemical-gene interactions, Comparative Toxicogenomics Database
Organism: organism not stated

The compound results in decreased activity of protein:
- CYP2A6 (PMID 19961160)
- KDM1A (PMID 20148560)

Compound: Tranylcypromine (MeSH D014191)
